MNXR172597: reaction in the MetaNetX namespace

Reaction: (R)-Oxamniquine sulfate (MNXM1100039) + adenosine 3',5'-bisphosphate (MNXM1103458) = 3'-phosphoadenylyl sulfate (MNXM1104555) + (R)-oxamniquine (MNXM149656)
Not balanced or not checked.
Compounds:
- (R)-Oxamniquine sulfate (MNXM1100039; sabiorkM:30642)
- adenosine 3',5'-bisphosphate (MNXM1103458; chebi:58343), C10H11N5O10P2, charge -4, SMILES NC1=NC=NC2=C1N=CN2[C@@H]1O[C@H](COP(=O)([O-])[O-])[C@@H](OP(=O)([O-])[O-])[C@H]1O
- 3'-phosphoadenylyl sulfate (MNXM1104555; chebi:58339), C10H11N5O13P2S, charge -4, SMILES NC1=NC=NC2=C1N=CN2[C@@H]1O[C@H](COP(=O)([O-])OS(=O)(=O)[O-])[C@@H](OP(=O)([O-])[O-])[C@H]1O
- (R)-oxamniquine (MNXM149656; chebi:78417), C14H21N3O3, charge 0, SMILES CC(C)NC[C@H]1CCC2=C(C=C([N+](=O)[O-])C(CO)=C2)N1

The same reaction in each source database:
- SABIO-RK 14771: 3'-Phosphoadenylyl sulfate + (R)-Oxamniquine = Adenosine 3',5'-bisphosphate + (R)-Oxamniquine sulfate
